3-O-[Rib-ol-P-3-beta-D-GalNAc-(1->3)-beta-D-GlcNAc-(1->4)-(O-6-P-alpha-D-Man)]-Thr-[protein] (cpd43192) in ModelSEED biochemistry

Formed in:
- CDP-ribitol + 3-O-[beta-D-GalNAc-(1->3)-beta-D-GlcNAc-(1->4)-(O-6-P-alpha-D-Man)]-Thr-[protein] <=> CMP + H+ + 3-O-[Rib-ol-P-3-beta-D-GalNAc-(1->3)-beta-D-GlcNAc-(1->4)-(O-6-P-alpha-D-Man)]-Thr-[protein] (rxn50519)
Consumed in:
- CDP-ribitol + 3-O-[Rib-ol-P-3-beta-D-GalNAc-(1->3)-beta-D-GlcNAc-(1->4)-(O-6-P-alpha-D-Man)]-Thr-[protein] <=> CMP + H+ + 3-O-[Rib-ol-P-Rib-ol-P-3-beta-D-GalNAc-(1->3)-beta-D-GlcNAc-(1->4)-(O-6-P-alpha-D-Man)]-Thr-[protein] (rxn51080)